# C1c-C6a:C6a+N1a+*+*-*+*+O6a+O6a:C1b-C1b
KEGG reaction class RC02156 (atom-type changes at the reaction centre, the different atoms and the matched atoms)

Substrate-product pairs:
L-Leucine / 3-Methylbutanoic acid

Reactions:
L-Leucine <=> 3-Methylbutanoic acid (R08411)
